ModelSEED biochemistry: EC 2.A.40

4 reactions.

rxn05197 | Uracil permease | H+ [outside] + Uracil [outside] <=> H+ [inside] + Uracil [inside] | EC 2.A.40.-.-; MetaCyc TRANS-RXN-132; BiGG FUR4, URAt2, URAt2pp, URAt2r, URAt2rpp, URAt6; Rhea 29239, 29240, 29241, 29242; also called TRANS-RXN-132.cp; Uracil ion-coupled transport; uracil transport in via proton symport; uracil transport in via proton symport, reversible
rxn05202 | TRANS-RXN-206.ce | H+ [outside] + XAN [outside] <=> H+ [inside] + XAN [inside] | EC 2.A.40.-.-; MetaCyc RXN-5076, TRANS-RXN-206; BiGG XANt2, XANt2pp, XANt6; Rhea 29663, 29664, 29665, 29666; also called Xanthine ion-coupled transport; transport of xanthine; xanthine permease; xanthine transport in via proton symport
rxn09365 | TRANS-RXN-132.cp | H+ [outside] + Uracil [outside] <=> H+ [inside] + Uracil [inside] | EC 2.A.40.-.-; MetaCyc TRANS-RXN-132; BiGG FUR4, URAt2, URAt2pp, URAt2r, URAt2rpp, URAt6; Rhea 29239, 29240, 29241, 29242; also called Uracil ion-coupled transport; Uracil permease; uracil permease; uracil transport in via proton symport; obsolete duplicate of rxn05197
rxn09377 | transport of xanthine | H+ [outside] + XAN [outside] <=> H+ [inside] + XAN [inside] | EC 2.A.40.-.-; MetaCyc RXN-5076, TRANS-RXN-206; BiGG XANt2, XANt2pp, XANt6; Rhea 29663, 29664, 29665, 29666; also called TRANS-RXN-206.ce; Xanthine ion-coupled transport; xanthine permease; xanthine transport in via proton symport; obsolete duplicate of rxn05202